Organism: Mus musculus
Source: PhosphoSitePlus kinase-substrate dataset
Notation: residue and position, then seven residues on each side, with modifiable residues in lower case

Substrates (2):
- Khdrbs1 (KH domain containing, RNA binding, signal transduction associated 1): Y435 ARPVkGAyREHPyGR (in vivo, human kinase); Y440 GAyREHPyGRy____ (in vivo, human kinase); Y443 REHPyGRy_______ (in vivo, human kinase)
- Eps8 (EGFR pathway substrate 8): Y524 NHQVDRNyDAVKTQP (in vivo and in vitro); Y534 VKTQPKKyAKSKYDF (in vivo and in vitro); Y497 yAySSSMyHRGPHAD (in vivo and in vitro)

Kinase: Ptk6 (PTK6 protein tyrosine kinase 6)
